Source: MetaCyc pathway diagram

Processes:
1. coenzyme A + ATP + 4-coumarate => 4-coumaroyl-CoA + AMP + diphosphate
   catalysed by: cinnamate:CoA ligase [peroxisome]; sinapate coenzyme A ligase / 4-coumarate coenzyme A ligase; 4CL3; 4-coumarate coenzyme A ligase 1; 4-coumarate coenzyme A ligase (needs or is activated by Mg2+); CouB; cinnamate:CoA ligase [peroxisome] (needs or is activated by Mg2+ [peroxisome], K+ [peroxisome]); FerA; 4-coumarate coenzyme A ligase; 4CL2; 4-coumarate--CoA ligase 1
2. H2O + 4-coumaroyl-CoA => 3S-(4-hydroxyphenyl)-3-hydroxy-propanoyl-CoA
   catalysed by: CouA
3. 3S-(4-hydroxyphenyl)-3-hydroxy-propanoyl-CoA + NAD+ => NADH + 4-hydroxybenzoyl-acetyl-CoA + H+
4. coenzyme A + 4-hydroxybenzoyl-acetyl-CoA => acetyl-CoA + 4-hydroxybenzoyl-CoA
   catalysed by: 3-ketoacyl-CoA thiolase, peroxisomal [peroxisome]; 3-ketoacyl-CoA thiolase / 3-oxoacyl CoA thiolase
5. H2O + 4-hydroxybenzoyl-CoA => H+ + 4-hydroxybenzoate + coenzyme A
   catalysed by: FcbC

This is the pathway 4-hydroxybenzoate biosynthesis III (plants)

Identifier: PWY-6435
